Ub:E2
Type: complex
Organism: Homo sapiens
Identifier: SIGNOR-C497
Members: E2 conjugating enzyme, Ubiquitin

Curated causal relations that act on it:
E2 conjugating enzyme (protein family: UBE2L5, UBE2C, UBE2L6, UBE2A, UBE2D1, UBE2E1, UBE2G2, UBE2D3, UBE2M, UBE2K, UBE2N, UBE2G1, UBE2H, UBE2D2, UBE2B, UBE2I, UBE2L3, UBE2V1, UBE2V2, UBE2S, UBE2NL, UBE2U, UBE2R2, UBE2Q1, UBE2J2, UBE2Q2, UBE2E3, UBE2W, UBE2E2, UBE2Z, UBE2T, BIRC6, UBE2D4, UBE2J1) is a component of Ub:E2 (complex).
  Evidence (PMID 34199813; Homo sapiens): The ubiquitination process is mediated sequentially by three classes of enzymes consisting of a Ub-activating enzyme E1, a Ub-conjugating enzyme E2, and a Ub ligase E3. Ub is first activated by E1 in an adenosine 5′-triphosphate (ATP)-dependent manner t

Ubiquitin (protein family: UBB, UBC, RPS27A, UBA52) is a component of Ub:E2 (complex).
  Evidence (PMID 34199813; Homo sapiens): The ubiquitination process is mediated sequentially by three classes of enzymes consisting of a Ub-activating enzyme E1, a Ub-conjugating enzyme E2, and a Ub ligase E3. Ub is first activated by E1 in an adenosine 5′-triphosphate (ATP)-dependent manner t